Aldrin
Homo sapiens, Comparative Toxicogenomics Database, MeSH D000452

Aldrin results in increased expression of mRNA:
- CYP26A1, RARB, RARG (PMID 15589975)
- NCF1, NOS3 (PMID 28273962)
- CYP19A1 (PMID 16996190)
- ESR1 (PMID 21295777)

Aldrin results in increased activity of protein:
- CYP19A1 (PMID 16996190)
- ESR1 (PMID 15064155)
- NR1I2 (PMID 15548381)
- NR1I3 (PMID 28927721)

Aldrin results in increased expression of protein:
- CYP2B6, CYP3A4 (PMID 15548381)

Aldrin binds to protein:
- ESR1, PGR (PMID 14579009)

Interactions in context:
- [Dichlorodiphenyldichloroethane co-treated with Dichlorodiphenyl Dichloroethylene co-treated with 2,2-(2-chlorophenyl-4'-chlorophenyl)-1,1-dichloroethene co-treated with Aldrin co-treated with Dieldrin] results in increased expression of ACVR1C mRNA (PMID 19422813)
- [Dichlorodiphenyldichloroethane co-treated with Dichlorodiphenyl Dichloroethylene co-treated with 2,2-(2-chlorophenyl-4'-chlorophenyl)-1,1-dichloroethene co-treated with Aldrin co-treated with Dieldrin] results in increased expression of ACVRL1 mRNA (PMID 19422813)
- [Dichlorodiphenyldichloroethane co-treated with Dichlorodiphenyl Dichloroethylene co-treated with 2,2-(2-chlorophenyl-4'-chlorophenyl)-1,1-dichloroethene co-treated with Aldrin co-treated with Dieldrin] results in increased expression of ALK mRNA (PMID 19422813)
- [Hexachlorocyclohexane co-treated with Aldrin co-treated with Dieldrin co-treated with Endrin co-treated with Dichlorodiphenyl Dichloroethylene co-treated with Dichlorodiphenyldichloroethane co-treated with DDT co-treated with Simvastatin] results in decreased expression of ALK mRNA (PMID 28263720)
- Aldrin inhibits the reaction [Dihydrotestosterone results in increased activity of AR protein] (PMID 26022396)
- Aldrin inhibits the reaction [Dihydrotestosterone results in increased expression of AR mRNA] (PMID 21295777)
- [Hexachlorocyclohexane co-treated with Aldrin co-treated with Dieldrin co-treated with Endrin co-treated with Dichlorodiphenyl Dichloroethylene co-treated with Dichlorodiphenyldichloroethane co-treated with DDT co-treated with Simvastatin] results in decreased expression of BHLHA15 mRNA (PMID 28263720)
- AGN 193109 inhibits the reaction [Aldrin results in increased expression of CYP26A1 mRNA] (PMID 15589975)
- [Hexachlorocyclohexane co-treated with Aldrin co-treated with Dieldrin co-treated with Endrin co-treated with Dichlorodiphenyl Dichloroethylene co-treated with Dichlorodiphenyldichloroethane co-treated with DDT co-treated with Simvastatin] results in increased expression of EPHA3 mRNA (PMID 28263720)
- [Hexachlorocyclohexane co-treated with Aldrin co-treated with Dieldrin co-treated with Endrin co-treated with Dichlorodiphenyl Dichloroethylene co-treated with Dichlorodiphenyldichloroethane co-treated with DDT co-treated with Simvastatin] results in increased expression of EPHA8 mRNA (PMID 28263720)
- [Dichlorodiphenyldichloroethane co-treated with Dichlorodiphenyl Dichloroethylene co-treated with 2,2-(2-chlorophenyl-4'-chlorophenyl)-1,1-dichloroethene co-treated with Aldrin co-treated with Dieldrin] results in increased expression of ERBB3 mRNA (PMID 19422813)
- Aldrin inhibits the reaction [Estradiol binds to ESR1 protein] (PMID 14579009)
- [DDT analog co-treated with Hexachlorocyclohexane analog co-treated with Chlorobenzenes co-treated with Mirex co-treated with Polychlorinated Biphenyls co-treated with Chlordan co-treated with Toxaphene co-treated with Aldrin co-treated with Dieldrin] results in increased expression of ESR1 mRNA (PMID 21295777)
- Aldrin binds to and results in decreased activity of ESR2 protein (PMID 16626760)
- [Hexachlorocyclohexane co-treated with Aldrin co-treated with Dieldrin co-treated with Endrin co-treated with Dichlorodiphenyl Dichloroethylene co-treated with Dichlorodiphenyldichloroethane co-treated with DDT co-treated with Simvastatin] results in decreased expression of GFRA1 mRNA (PMID 28263720)
- [Dichlorodiphenyldichloroethane co-treated with Dichlorodiphenyl Dichloroethylene co-treated with 2,2-(2-chlorophenyl-4'-chlorophenyl)-1,1-dichloroethene co-treated with Aldrin co-treated with Dieldrin] results in increased expression of KIT mRNA (PMID 19422813)
- [Hexachlorocyclohexane co-treated with Aldrin co-treated with Dieldrin co-treated with Endrin co-treated with Dichlorodiphenyl Dichloroethylene co-treated with Dichlorodiphenyldichloroethane co-treated with DDT co-treated with Simvastatin] results in increased expression of KIT mRNA (PMID 28263720)
- [Hexachlorocyclohexane co-treated with Aldrin co-treated with Dieldrin co-treated with Endrin co-treated with Dichlorodiphenyl Dichloroethylene co-treated with Dichlorodiphenyldichloroethane co-treated with DDT co-treated with Simvastatin] results in decreased expression of LRRC2 mRNA (PMID 28263720)
- [Hexachlorocyclohexane co-treated with Aldrin co-treated with Dieldrin co-treated with Endrin co-treated with Dichlorodiphenyl Dichloroethylene co-treated with Dichlorodiphenyldichloroethane co-treated with DDT co-treated with Simvastatin] results in decreased expression of MERTK mRNA (PMID 28263720)
- Acetylcysteine inhibits the reaction [Aldrin results in increased expression of NCF1 mRNA] (PMID 28273962)
- Acetylcysteine inhibits the reaction [Aldrin results in increased expression of NOS3 mRNA] (PMID 28273962)
- Aldrin binds to and results in increased activity of NR1I2 protein (PMID 21115097)
- [Hexachlorocyclohexane co-treated with Aldrin co-treated with Dieldrin co-treated with Endrin co-treated with Dichlorodiphenyl Dichloroethylene co-treated with Dichlorodiphenyldichloroethane co-treated with DDT co-treated with Simvastatin] results in increased expression of NTRK1 mRNA (PMID 28263720)
- [Hexachlorocyclohexane co-treated with Aldrin co-treated with Dieldrin co-treated with Endrin co-treated with Dichlorodiphenyl Dichloroethylene co-treated with Dichlorodiphenyldichloroethane co-treated with DDT co-treated with Simvastatin] results in increased expression of NTRK2 mRNA (PMID 28263720)
- [Dichlorodiphenyldichloroethane co-treated with Dichlorodiphenyl Dichloroethylene co-treated with 2,2-(2-chlorophenyl-4'-chlorophenyl)-1,1-dichloroethene co-treated with Aldrin co-treated with Dieldrin] results in increased expression of PDGFRA mRNA (PMID 19422813)
- [Dichlorodiphenyldichloroethane co-treated with Dichlorodiphenyl Dichloroethylene co-treated with 2,2-(2-chlorophenyl-4'-chlorophenyl)-1,1-dichloroethene co-treated with Aldrin co-treated with Dieldrin] results in increased expression of PDGFRB mRNA (PMID 19422813)
- [Hexachlorocyclohexane co-treated with Aldrin co-treated with Dieldrin co-treated with Endrin co-treated with Dichlorodiphenyl Dichloroethylene co-treated with Dichlorodiphenyldichloroethane co-treated with DDT co-treated with Simvastatin] results in increased expression of PDGFRB mRNA (PMID 28263720)
- Aldrin inhibits the reaction [16 alpha-ethyl-21-hydroxy-19-nor-4-pregnene-3,20-dione results in increased activity of PGR protein] (PMID 26022396)
- Aldrin inhibits the reaction [Progesterone binds to PGR protein] (PMID 14579009)
- [Hexachlorocyclohexane co-treated with Aldrin co-treated with Dieldrin co-treated with Endrin co-treated with Dichlorodiphenyl Dichloroethylene co-treated with Dichlorodiphenyldichloroethane co-treated with DDT co-treated with Simvastatin] results in decreased expression of PLXND1 mRNA (PMID 28263720)
- [Hexachlorocyclohexane co-treated with Aldrin co-treated with Dieldrin co-treated with Endrin co-treated with Dichlorodiphenyl Dichloroethylene co-treated with Dichlorodiphenyldichloroethane co-treated with DDT co-treated with Simvastatin] results in decreased expression of RET mRNA (PMID 28263720)
- TET2 gene SNP results in increased susceptibility to Aldrin (PMID 23593118)

Effects on cell and tissue processes:
- Aldrin results in increased negative regulation of DNA-binding transcription factor activity, in Osteoblasts, Cell Line, Tumor (PMID 26022396)
- [Aldrin results in increased negative regulation of DNA-binding transcription factor activity] which results in decreased susceptibility to Dihydrotestosterone, in Osteoblasts, Cell Line, Tumor (PMID 26022396)
- Acetylcysteine inhibits the reaction [Aldrin results in decreased nitric oxide biosynthetic process], in Human Umbilical Vein Endothelial Cells, Cells, Cultured (PMID 28273962)
- Aldrin results in decreased nitric oxide biosynthetic process, in Human Umbilical Vein Endothelial Cells, Cells, Cultured (PMID 28273962)
- Aldrin results in increased positive regulation of intracellular estrogen receptor signaling pathway, in Osteoblasts, Cell Line, Tumor (PMID 26022396)
- Aldrin results in decreased progesterone receptor signaling pathway, in Osteoblasts, Cell Line, Tumor (PMID 26022396)
- [Aldrin results in decreased progesterone receptor signaling pathway] which results in decreased susceptibility to 16 alpha-ethyl-21-hydroxy-19-nor-4-pregnene-3,20-dione, in Osteoblasts, Cell Line, Tumor (PMID 26022396)
- Acetylcysteine inhibits the reaction [Aldrin results in increased reactive oxygen species biosynthetic process], in Human Umbilical Vein Endothelial Cells, Cells, Cultured (PMID 28273962)
- Aldrin results in increased reactive oxygen species biosynthetic process, in Human Umbilical Vein Endothelial Cells, Cells, Cultured (PMID 28273962)
- Aldrin affects telomere maintenance, in Blood (PMID 25018261)
